MNXR94838: 3,4-Dihydroxy-L-phenylalanine transport

Reaction: L-dopa (MNXM279) [side 1] = L-dopa (MNXM279) [side 2]
Mass and charge balanced. Transport between compartments.

The same reaction in each source database:
- BiGG 34DHPHEt (3,4-Dihydroxy-L-phenylalanine transport): 3,4-Dihydroxy-L-phenylalanine [cytosol] = 3,4-Dihydroxy-L-phenylalanine [extracellular]
- BiGG 34DHPHEtex (3 4 Dihydroxy L phenylalanine transport): 3,4-Dihydroxy-L-phenylalanine [periplasm] = 3,4-Dihydroxy-L-phenylalanine [extracellular]
- BiGG EX_34dhphe_e (3,4-Dihydroxy-L-phenylalanine exchange): 3,4-Dihydroxy-L-phenylalanine [model boundary] = 3,4-Dihydroxy-L-phenylalanine [extracellular]
- ModelSEED rxn33596 (TR_met931_c_m): L-Dopa [inside] = L-Dopa [outside]
- VMH 34DHPHEt: L-dopa [extracellular] => L-dopa [cytosol]
- VMH 34DHPHEtex: L-dopa [extracellular] => L-dopa [periplasm]
